Capns1 (MGI:MGI:88266)
GO-CAM causal activity model. Organism: Mus musculus.

Annotated activities:
- Capns1 has calcium-dependent cysteine-type endopeptidase activity [mutant phenotype: PMID 10825211]
- Capns1 has protein binding [physical interaction: PMID 17646163]